Vmn1r202 (MGI:MGI:2159693)
GO-CAM causal activity model. Organism: Mus musculus.

Annotated activities:
- Vmn1r202 acts causally upstream of or within response to pheromone [sequence similarity: PMID 11802169]
- Vmn1r202 has pheromone binding [sequence similarity: PMID 11802169]
- Vmn1r202 has pheromone receptor activity [sequence similarity: PMID 11802169]
Other statements:
- Vmn1r202 (located in plasma membrane) [sequence similarity: PMID 11802169]